otg (ZFIN:ZDB-GENE-090504-3)
Organism: Danio rerio
Type: Gene Ontology causal activity model

Annotated activities:
- ZDB-GENE-090504-3 acts causally upstream of or within regulation of lymphocyte proliferation [PMID 19516274]